JBIR-99
Homo sapiens, Comparative Toxicogenomics Database, MeSH C553370

JBIR-99 results in increased expression of protein:
- BAX, CASP3, CYCS, IKBKB, RELA (PMID 31433962)

JBIR-99 results in decreased expression of protein:
- BCL2, PARP1 (PMID 31433962)

Effects on cell and tissue processes:
- [JBIR-99 results in increased negative regulation of mitotic cell cycle] which results in decreased mitotic G2 phase, in PC-3 Cells (PMID 31433962)
- [JBIR-99 results in increased negative regulation of mitotic cell cycle] which results in increased mitotic S phase, in PC-3 Cells (PMID 31433962)
- JBIR-99 results in increased negative regulation of mitochondrial membrane potential, in PC-3 Cells (PMID 31433962)
- JBIR-99 results in increased negative regulation of mitotic cell cycle, in PC-3 Cells (PMID 31433962)
- JBIR-99 results in increased positive regulation of cell death, in Prostate, Cell Line, Tumor (PMID 31433962)
- JBIR-99 results in increased positive regulation of cell death, in Mammary Glands, Human, Cell Line, Tumor (PMID 31433962)
- JBIR-99 results in increased positive regulation of cell death, in HT29 Cells (PMID 31433962)
- JBIR-99 results in increased positive regulation of cell death, in HeLa Cells (PMID 31433962)
- JBIR-99 results in increased positive regulation of cysteine-type endopeptidase activity involved in execution phase of apoptosis, in PC-3 Cells (PMID 31433962)
- JBIR-99 results in increased positive regulation of reactive oxygen species biosynthetic process, in PC-3 Cells (PMID 31433962)
